Candidate Homo sapiens genes, from OCR of the figure and alias matching: VHL, BNIP3, MT-CO2, EPO, IGF2

Caption: Under normal levels of pO2 HIF-1α is rapidly degraded via an ubiquitination pathway. Although not well studied, moderate levels of hypoxia are known to activate HIF-1 by a p300 independent pathway that results in limited gene transcription. However, hypoxia induces HIF-1 by activation of p300 and binding with both HIF-1a and HIF-1β that in turn activates a hypoxic response element (HRE). This molecular cascade results in full transcription of over 70 different genes of which a few general physiological processes are illustrated. Both activation and inhibition of HIF-1 occur via the actions of prolyl hydroxylase (PHD) and factor inhibiting HIF-1 (FIH). PHD is sensitive to O2 levels for activation. PHD and FIH act to activate HIF but the co-activator p300 is required for full transcription of genes related to HIF-1.
Paper: Prodeath or Prosurvival: Two Facets of Hypoxia Inducible Factor-1 in Perinatal Brain Injury. Wanqiu Chen, et al. Exp Neurol. ;216(1):7-15. PMC2672430, F2
Pathway figure: Prodeath or Prosurvival: Two Facets of Hypoxia Inducible Factor-1 in Perinatal Brain Injury
